Type: protein
Organism: Homo sapiens

Targets:
[this protein] is a component of CyclinK/CDK12 (complex). PMID 22012619
[this protein] is a component of CyclinK/CDK13 (complex). PMID 22012619

Regulator: CCNK
Identifier: O75909
Protein name: Cyclin-K